A glycan

Properties
  Mass: 1267.1 (Ino-P)
  Composition: (Gal)1 (Man)6 (Xyl)1 (Ino-P)1

Name of this glycan: (Gal)1 (Man)6 (Xyl)1 (Ino-P)1
KEGG glycan G11486

Cross-references
  GlyTouCan: G20869UJ
  JCGGDB: JCGG-STR015590

References
  Loureiro y Penha CV et al. Characterization of novel structures of mannosylinositolphosphorylceramides from the yeast forms of Sporothrix schenckii. Eur J Biochem 268:4243-50 (2001) PMID:11488918
  Heise N et al. Molecular analysis of a novel family of complex glycoinositolphosphoryl ceramides from Cryptococcus neoformans: structural differences between encapsulated and acapsular yeast forms. Glycobiology 12:409-20 (2002) PMID:12122022
